MNXR160685: Photon absorption (400nm-420nm)

Reaction: 23 Excited beta-carotene [side 1] + 225 Excited chlorophyll A, Soret band (short wavelength) [side 1] + 2 Zeaxanthin (excited) [side 1] = 250 Photon (400nm-420nm) [side 2] + 23 all-trans-beta-carotene [side 1] + 2 all-trans-zeaxanthin [side 1] + 225 Chlorophyll a [side 1]
Not balanced or not checked. Transport between compartments.
Compounds:
- Excited beta-carotene (MNXM1092597; biggM:bcaro_exc)
- Excited chlorophyll A, Soret band (short wavelength) (MNXM1092696; biggM:chla_soret_exc)
- Zeaxanthin (excited) (MNXM1094436; biggM:zeax_exc)
- Photon (400nm-420nm) (MNXM1093982; biggM:photon410)
- all-trans-beta-carotene (MNXM1108250; chebi:17579), C40H56, charge 0, SMILES CC1=C(/C=C/C(C)=C/C=C/C(C)=C/C=C/C=C(C)/C=C/C=C(C)/C=C/C2=C(C)CCCC2(C)C)C(C)(C)CCC1
- all-trans-zeaxanthin (MNXM1364630; chebi:27547), C40H56O2, charge 0, SMILES CC1=C(/C=C/C(C)=C/C=C/C(C)=C/C=C/C=C(C)/C=C/C=C(C)/C=C/C2=C(C)C[C@@H](O)CC2(C)C)C(C)(C)C[C@H](O)C1
- Chlorophyll a (MNXM736583; biggM:cholphya)

The same reaction in each source database:
- BiGG PHOA410um (Photon absorption (400nm-420nm)): 0.9 Excited chlorophyll A, Soret band (short wavelength) [cytosol] + 0.092 Excited beta-carotene [cytosol] + 0.008 Zeaxanthin (excited) [cytosol] = 0.092 Beta-Carotene [cytosol] + 0.008 Zeaxanthin [cytosol] + 0.9 Chlorophyll a [cytosol] + Photon (400nm-420nm) [extracellular]
